A lipid-related gene of Arabidopsis thaliana (LIPID MAPS Proteome Database).

EC Number: 2.7.1.67
Catalytic Activity: ATP + 1-phosphatidyl-1D-myo-inositol = ADP + 1-phosphatidyl-1D-myo-inositol 4-phosphate.
Function: The phosphorylation of phosphatidylinositol (PI) to PI4P is the first committed step in the generation of phosphatidylinositol 4,5-bisphosphate (PIP2), a precursor of the second messenger inositol 1,4,5-trisphosphate (InsP3). {ECO:0000250}.
Similarity: Belongs to the PI3/PI4-kinase family. Type II PI4K subfamily. {ECO:0000305}.
Similarity: Contains 1 PI3K/PI4K domain. {ECO:0000305}.
Similarity: Contains 1 ubiquitin-like domain. {ECO:0000305}.
GO function: 1-phosphatidylinositol 4-kinase activity (IEA)
Domains: Phosphatidylinositol 3-/4-kinase, catalytic domain; Ubiquitin-related domain

Together, these records describe AT1G13640, phosphatidylinositol 4-kinase gamma 6 (Arabidopsis thaliana).